L-histidine degradation into L-glutamate in Xanthomonas oryzae pv. oryzae (strain KACC10331 / KXO85)

Class: Amino-acid degradation

Sub-pathway: N-formimidoyl-L-glutamate from L-histidine
Step 3 of 3: Imidazolonepropionase, gene hutI (XOO2396), UniProt Q5H071, EC 3.5.2.7
  4-imidazolone-5-propanoate + H2O = N-formimidoyl-L-glutamate [RHEA:23660]
  Cofactors: Zn(2+), Fe(3+)
  Location: Cytoplasm
  Function: Catalyzes the hydrolytic cleavage of the carbon-nitrogen bond in imidazolone-5-propanoate to yield N-formimidoyl-L-glutamate. It is the third step in the universal histidine degradation pathway.
